Reaction: H+ + 4-Hydroxyphenylacetate <-> CO2 + 4-Cresol (SABIO-RK)
KEGG Reaction: R07312
MetaNetX Reaction: MNXR110984

Clostridium difficile: 4-hydroxyphenylacetate decarboxylase (EC 4.1.1.83), hpdB (Q84F16). Source: p-Hydroxyphenylacetate decarboxylase from Clostridium difficile. A novel glycyl radical enzyme catalysing the formation of p-cresol (PMID 11231288).
  - H+ + 4-Hydroxyphenylacetate => 4-Cresol + CO2; cofactor Sodium sulfide; rate law Michaelis-Menten; pH 7.5, 30 °C; concentration(4-Hydroxyphenylacetate) 0.0005 to 0.005 M, Km(4-Hydroxyphenylacetate) 0.0028 M, concentration(unknown compound) 40 to 80 mg/ml, concentration(Sodium sulfide) 0.001 M
  - H+ + 4-Hydroxyphenylacetate => 4-Cresol + CO2; inhibited by 3,4-Dihydroxyphenylacetate; cofactor Sodium sulfide; rate law Competitive inhibition; pH 7.5, 30 °C; Ki(3,4-Dihydroxyphenylacetate) 0.0004 M, concentration(unknown compound) 40 to 80 mg/ml, concentration(4-Hydroxyphenylacetate) 0.025 M, concentration(3,4-Dihydroxyphenylacetate) 0 to 0.002 M, concentration(Sodium sulfide) 0.001 M
  - 4-Hydroxyphenylacetate + H+ => CO2 + 4-Cresol; inhibited by 4-Hydroxymandelate; cofactor Sodium sulfide; rate law Competitive inhibition; pH 7.5, 30 °C; concentration(unknown compound) 40 to 80 mg/ml, concentration(Sodium sulfide) 0.001 M, Ki(4-Hydroxymandelate) 0.0005 M, concentration(4-Hydroxyphenylacetate) 0.025 M, concentration(4-Hydroxymandelate) 0 to 0.002 M
  - 4-Hydroxyphenylacetate + H+ => 4-Cresol + CO2; inhibited by p-Hydroxyphenylacetamide; cofactor Sodium sulfide; rate law Competitive inhibition; pH 7.5, 30 °C; Ki(p-Hydroxyphenylacetamide) 0.0007 M, concentration(Sodium sulfide) 0.001 M, concentration(unknown compound) 40 to 80 mg/ml, concentration(p-Hydroxyphenylacetamide) 0 to 0.002 M, concentration(4-Hydroxyphenylacetate) 0.025 M
Clostridium difficile: 4-hydroxyphenylacetate decarboxylase (EC 4.1.1.83), hpdB (Q84F16), hpdC (Q84F15). Source: 4-Hydroxyphenylacetate decarboxylases: properties of a novel subclass of glycyl radical enzyme systems (PMID 16878993).
  - H+ + 4-Hydroxyphenylacetate => 4-Cresol + CO2; rate law Michaelis-Menten; recombinant; pH 7.5, 30 °C; Km(4-Hydroxyphenylacetate) 0.000649 ± 9e-05 M, kcat 110 s^-1, Vmax 0.0002495 ± 3.667e-06 katal g^-1, kcat/Km(4-Hydroxyphenylacetate) 1.7e+05 M^-1 s^-1, concentration(4-Hydroxyphenylacetate) 0.00025 to 0.008 M
Clostridium scatologenes: 4-hydroxyphenylacetate decarboxylase (EC 4.1.1.83).
  - 4-Hydroxyphenylacetate + H+ => CO2 + 4-Cresol; rate law Michaelis-Menten; recombinant; pH 7.5, 30 °C; kcat 135 s^-1, concentration(4-Hydroxyphenylacetate) 0 to 0.008 M, Vmax 0.0003075 ± 8e-06 katal g^-1, Km(4-Hydroxyphenylacetate) 0.000358 ± 2e-05 M, kcat/Km(4-Hydroxyphenylacetate) 3.77e+05 M^-1 s^-1
Also curated for: Clostridium scatologenes EC 4.1.1.83 4-hydroxyphenylacetate decarboxylase (PMID 16878993).